Pathway figure: Drosophila JAK-STAT pathway in blood cell formation and immunity
Paper: The Drosophila JAK-STAT pathway in blood cell formation and immunity. Ismaël Morin-Poulard, et al. JAKSTAT. 2013 Jul 1;2(3):e25700. PMC3772119
Text mining of the figure suggests these Drosophila melanogaster genes: imd, eb, ec, ee, upd1, On, upd3, upd2, tow, Bm

Caption: Figure 3. Roles of JAK-STAT signaling in gut homeostasis. (A) Under physiological conditions, Upd is expressed by visceral muscles (VM), enteroblasts (EB), and intestinal stem cells (ISC). Basal activation of the JAK-STAT pathway in ISCs and EBs allows ISC renewal and differentiation of EBs into enteroendocrine cells (EE) or enterocytes (EC). (B) Upon ingestion of pathogenic bacteria, the Imd pathway is activated in ECs, leading to the expression of antimicrobial peptides (AMPs). Bacterial infection also results in the production of high levels of reactive oxygen species (ROS) in the gut lumen, which induces cell damage and EC apoptosis. Upd3, and to a lower extent, Upd2 produced in apoptotic ECs induce both ISC proliferation and EB differentiation, in order to regenerate gut epithelium. The cells in which JAK-STAT signaling is required to stimulate ISC proliferation and the role of EGF-R signaling in this process remain to be firmly established. The position of the peritrophic and basal membranes (pm and bm respectively) is indicated on the left.
